MNXR161632: Phospholipid: diacylglycerol acyltransferase (14:0/20:5(5Z,8Z,11Z,14Z,17Z)/20:5(5Z,8Z,11Z,14Z,17Z))

Reaction: 1,2-Diacyl-sn-glycerol(14:0/20:5(5Z,8Z,11Z,14Z,17Z)) + Phosphatidylcholine(18:1(9Z)/20:5(5Z,8Z,11Z,14Z,17Z)) = 1-18:1(9Z)-2-lysophosphatidylcholine + Triacylglycerol (14:0/20:5(5Z,8Z,11Z,14Z,17Z)/20:5(5Z,8Z,11Z,14Z,17Z))
Not balanced or not checked.
Compounds:
- 1,2-Diacyl-sn-glycerol(14:0/20:5(5Z,8Z,11Z,14Z,17Z)) (MNXM1091508; biggM:12dgr140205n3)
- Phosphatidylcholine(18:1(9Z)/20:5(5Z,8Z,11Z,14Z,17Z)) (MNXM1093773; biggM:pc1819Z205n3)
- 1-18:1(9Z)-2-lysophosphatidylcholine (MNXM1091652; biggM:1agpc181)
- Triacylglycerol (14:0/20:5(5Z,8Z,11Z,14Z,17Z)/20:5(5Z,8Z,11Z,14Z,17Z)) (MNXM1094169; biggM:tag140205n3205n3)

The same reaction in each source database:
- BiGG PLDAGAT_MYRS_EPA_EPA_PC_5_c (Phospholipid: diacylglycerol acyltransferase (14:0/20:5(5Z,8Z,11Z,14Z,17Z)/20:5(5Z,8Z,11Z,14Z,17Z))): 1-18:1(9Z)-2-lysophosphatidylcholine + Triacylglycerol (14:0/20:5(5Z,8Z,11Z,14Z,17Z)/20:5(5Z,8Z,11Z,14Z,17Z)) = 1,2-Diacyl-sn-glycerol(14:0/20:5(5Z,8Z,11Z,14Z,17Z)) + Phosphatidylcholine(18:1(9Z)/20:5(5Z,8Z,11Z,14Z,17Z))
